Signed pathway graph from Reactome. Organism: Homo sapiens.

ATP activates or gives rise to (+) PPi; AMP; Salicylate-CoA
Salicylate activates or gives rise to (+) PPi; AMP; Salicylate-CoA
Gly activates or gives rise to (+) Salicylurate; CoA
ACSM2B activates or gives rise to (+) Salicylate-CoA
GLYAT activates or gives rise to (+) CoA
CoA activates or gives rise to (+) PPi; AMP; Salicylate-CoA
Salicylate-CoA activates or gives rise to (+) Salicylurate; CoA

Genes (2): ACSM2B, GLYAT

Pathway: Conjugation of salicylate with glycine